MNXR158227: Histidinol dehydrogenase

Reaction: L-Histidinal (MNXM1093183) + NADH (MNXM10) = L-histidinol (MNXM1281) + NAD(+) (MNXM8)
Not balanced or not checked.
Compounds:
- L-Histidinal (MNXM1093183; biggM:histdnl)
- NADH (MNXM10; chebi:57945), C21H27N7O14P2, charge -2, SMILES NC(=O)C1=CN([C@@H]2O[C@H](COP(=O)([O-])OP(=O)([O-])OC[C@H]3O[C@@H](N4C=NC5=C4N=CN=C5N)[C@H](O)[C@@H]3O)[C@@H](O)[C@H]2O)C=CC1
- L-histidinol (MNXM1281; chebi:57699), C6H12N3O, charge 1, SMILES [NH3+][C@H](CO)CC1=CNC=N1
- NAD(+) (MNXM8; chebi:57540), C21H26N7O14P2, charge -1, SMILES NC(=O)C1=CC=C[N+]([C@@H]2O[C@H](COP(=O)([O-])OP(=O)([O-])OC[C@H]3O[C@@H](N4C=NC5=C4N=CN=C5N)[C@H](O)[C@@H]3O)[C@@H](O)[C@H]2O)=C1

The same reaction in each source database:
- BiGG HISTDa_1 (Histidinol dehydrogenase): 2 H+ + Nicotinamide adenine dinucleotide - reduced + L-Histidinal = L-Histidinol + Nicotinamide adenine dinucleotide
